CGAS-STING signaling pathway
The STING Signaling: A Novel Target for Central Nervous System Diseases. Min Song, et al. Cell Mol Neurobiol. 2025 Dec;45(NA). PMC11977075, F1

The cGAS-STING signaling pathway. The cGAS is activated following identifying exogenous or endogenous DNA, which catalyzes ATP and GTP into cGAMP. cGAMP binds to the endoplasmic reticulum adaptor protein STING to initiate the signaling cascade. Subsequently, activated STING transfers to endoplasmic reticulum-Golgi intermediate compartments and to the Golgi apparatus, where it recruits IKK to mediate canonical NF-κB targets, and also recruits TBK1 in parallel, which phosphorylates STING and IRF3 to induce type I IFN and other cytokines. Meanwhile, STING also activates NF-κB-inducing kinase (NIK, mitogen-activated protein kinase kinase kinase 14,MAP3K14) mediated non-canonical NF-κB pathway. Finally, STING is transported to the vesicles and speedily turns off downstream signaling, subsequently STING vesicles are assigned to endolysosomes to degrade

Text mining of the figure suggests these Homo sapiens genes: ATP8A2, IRF3, MAP3K14, MAP4K4, CHUK, IKBKB, IKBKG, IKBKE, TBK1, CUX1, NFKB2, OAS3, PMEL, SART3, TPX2, SND1, ASCC2, RELB, RELA, SYT1, GORASP1, WNK1, STING1, CD40, ARHGEF7, ASCC1, H3P40, NFKB1, FKBP4, GTF2H4, PMPCB, PSIP1, H3P42
